Pathway figure: Proteolytic pathways and summary findings
Paper: Whole RNA-Seq Analysis Reveals Longitudinal Proteostasis Network Responses to Photoreceptor Outer Segment Trafficking and Degradation in RPE Cells. Rebecca D. Miller, et al. Cells. 2025 Aug;14(15). PMC12346425, F6
Text mining of the figure suggests these Homo sapiens genes: HRAS, KRAS, NRAS, PPP2CA, RHEB, ULK2, WIPI1, CAMKK2, ATG101, RUBCN, ATG16L1, SQSTM1, TFE3, ULK1, BCL2, ATG4B, PTEN, ATG4C, VAMP8, MLST8, MITF, TFEB, RILP, ATG4A, CTSD, RPE, AMBRA1, LAMP2, LAMP1

Caption: Schematic overview of proteolytic pathways and summary findings. (A) Summary of differentially expressed genes (DEGs) identified in the phagosome/endosome and autophagy–lysosomal pathways that are upregulated (red) or downregulated (blue) in response to POS trafficking and processing compared to control RPE. Differentially expressed transcriptional patterns from the previous timepoint are indicated by red (upregulation) or blue (downregulation) boxes. These broadly follow a pattern consistent with the temporal dynamics of POS trafficking and processing, revealing new links between cargo handling and transcriptome-level responses in RPE cells. (B) Proteolytic pathways that function in parallel with potential for cross-talk. The autophagy–lysosomal pathway internalises shed photoceptor outer segments (POS) daily from overlying photoreceptors which are subsequently trafficked for degradation in autolysosomes. By contrast, misfolded proteins are degraded via the ubiquitin–proteosome system. Here, polyubiquitinated proteins are targeted to the proteosome, where the muti-subunit 26S complex recognises, unfolds and degrades these substrates into smaller peptides. In the chaperone-mediated pathway, target proteins are recognised via the KFERQ or similar motifs by the heat shock cognate protein 70 (Hsc70) and guided to lysosomes alongside other chaperones for degradation. Even though POS cargos are trafficked and degraded in the autophagy lysosomal pathway, our findings reveal an initial upregulation of genes in the ubiquitin–proteosome system and the chaperone-mediated pathway at 4–6 h following POS entry into RPE cells
